Cytidine Monophosphate N-Acetylneuraminic Acid
Danio rerio, Comparative Toxicogenomics Database, MeSH D003569

Effects on cell and tissue processes:
- [Cadmium affects metabolic process] which results in decreased abundance of Cytidine Monophosphate N-Acetylneuraminic Acid, in Intestines (PMID 39288879)
- [[Cadmium co-treated with [Polyvinyl Chloride results in increased abundance of Microplastics]] affects metabolic process] which results in decreased abundance of Cytidine Monophosphate N-Acetylneuraminic Acid, in Intestines (PMID 39288879)
- [[Polypropylenes results in increased abundance of Microplastics] which affects metabolic process] which results in decreased abundance of Cytidine Monophosphate N-Acetylneuraminic Acid, in Intestines (PMID 39288879)
- [[Polyvinyl Chloride results in increased abundance of Microplastics] which affects metabolic process] which results in decreased abundance of Cytidine Monophosphate N-Acetylneuraminic Acid, in Intestines (PMID 39288879)
